Regulon: KojR regulon
Species: Chloroflexus aggregans DSM 9485
Database: RegPrecise 3
Biological process: Kojibiose utilization
Effector: Kojibiose
Regulator family: LacI
Regulator locus tag: Cagg_2268
Regulog: KojR - Chloroflexia
Regulator type: Transcription factor
Regulation mode: repressor
Size: 6 genes in 1 operons
Method: comparative genomics reconstruction; positions are relative to the first gene's start codon

Regulated operons:
- kojR-kojE-kojF-kojG-kojP-pgmB. Sites: TTAAGCGAACGTTCGCTTTT at -90 (score 6.5); TAAGGCGAACGTTCGCCCTA at -36 (score 6.5); AAAAGTGACCGTCCGCTTGT at 170 (score 4.8). Genes: kojR (Cagg_2268): Predicted transcriptional regulator for kojibiose utilization, LacI family; kojE (Cagg_2267): Kojibiose ABC transporter, substrate-binding protein; kojF (Cagg_2266): Kojibiose ABC transporter, permease protein 1; kojG (Cagg_2265): Kojibiose ABC transporter, permease protein 2; kojP (Cagg_2264): Kojibiose phosphorylase (EC 2.4.1.230); pgmB (Cagg_2263): Beta-phosphoglucomutase (EC 5.4.2.6).
